TnrA regulon
Bacillus subtilis 168, DBTBS 4.1

Positively regulates many genes for degrading nitrogen-containing compounds but negatively regulates glnR. Binds to the same sequence with GlnR (repressor)

Regulator gene: nitrogen sensing transcriptional regulator
Factor type: MerR family
Consensus sequence: TGTNA-------TNACA
Positions: relative to the transcription start

Activated targets (15):
- citB, aconitate hydratase (bifunctional aconitase): SigA promoter, Blencke HM, et al. (2006): RG; degSU degU SigA Negative 3645439..3645455 -57..-41 TGGAAGGAACGATGACA Yasumura A, et al. (2008): RG NB DP DB SDM
- gabP, gamma-aminobutyrate (GABA) permease; proline permease: SigA promoter, site TGGTATATTTTCTTACA at -60:-44, Ferson AE, et al. (1996): DB DP; glnQHMP glnQ None Positive 2801879..2801895 None GGGTATATTTTCTGACA Yoshida K, et al. (2003): AR HM GS
- nasA, putative nitrate transporter: SigA promoter, site GTGTCACAAAAACTTACAC at -58:-42, Nakano MM, et al. (1995): DP SDM; Yoshida K, et al. (2003): AR HM GS
Operon nasBCDEF
  - nasB, assimilatory nitrate reductase (electron transfer subunit NasB): SigA promoter, site GTGTAAGTTTTTGTGACAC at -58:-42, Nakano MM, et al. (1995): DP SDM; Yoshida K, et al. (2003): AR HM GS
  - nasD, assimilatory nitrite reductase subunit: site TGTTACATTTTATAACA at -55:-39, Nakano MM, et al. (1998): RG DB; Yoshida K, et al. (2003): AR HM GS
  - nasC, assimilatory nitrate reductase (catalytic subunit)
  - nasE, assimilatory nitrite reductase subunit
  - nasF, uroporphyrin-III C-methyltransferase
Operon nrgAB
  - nrgA: SigA promoter, site TGTCAGGAAATCTTACA at -57:-41, Wray LV Jr, et al. (1996): RG DB; Yoshida K, et al. (2003): AR HM GS; oppABCDF oppA None Positive 1219618..1219634 None TGGAAGAAAAACTAACG Yoshida K, et al. (2003): AR HM GS; pel pel None Negative 827950..827966 None TGGAATAAAATCTCACA Yoshida K, et al. (2003): AR HM GS
  - nrgB
Operon pucRJKLM
  - pucJ, uric acid permease: SigA promoter, site TGTTACATTTTCTTACA at -113:-97, Yoshida K, et al. (2003): AR HM GS; tnrA tnrA None Positive 1397808..1397824 None TGTTAGAAAATATGACA Robichon D, et al. (2000): DE DP
- yccC: SigA promoter, site TACTGAGAGAAAAGCTGACTGATC at -60:-37, Fisher SH & Wray LV Jr (2002): FT GS
Operon ycsFGI-kipIAR-ycsK
  - ycsF: Wang L, et al. (1997): DB
Operon ykzB-ykoL
  - ykzB, hypothetical protein: site CGGAAGAAAAATTAACA at -57:-41, Robichon D, et al. (2000): PE DB DP; yodF yodF None Negative 2130116..2130132 None TGTGATCTTTTCTTACA Yoshida K, et al. (2003): AR HM GS; yttA yttA None Negative 3108551..3108567 None CGTGAAAAAATCTAACA Yoshida K, et al. (2003): AR HM GS; ywdIJK ywdI None Negative 3896198..3896214 None TGTCAGAAAAAATAACA Yoshida K, et al. (2003): AR HM GS; ywlFG ywlF None Negative 3791786..3791802 None TGTCAGAAAATCTGCAA Yoshida K, et al. (2003): AR HM GS; ywrD ywrD None Positive 3720778..3720794 None CGTCAGTTTTTCTGCCG Yoshida K, et al. (2003): AR HM GS; yxkC yxkC SigD Negative 3989201..3989217 None TCGTACATTTTATTACA Yoshida K, et al. (2003): AR HM GS; yycCB yycC None Negative 4159511..4159527 None TGTGACATCTTCTTACA Yoshida K, et al. (2003): AR HM GS
  - ykoL, hypothetical protein

Repressed targets (11):
Operon glnRA
  - glnR, transcriptional regulator (nitrogen metabolism): SigA promoter, site TGTTAAGAATCCTTACA at -58:-42, Wray LV Jr, et al. (1996): DB; SigA promoter, site TGACACATAATATAACA at -35:-19, Wray LV Jr, et al. (1996): DB
  - glnA, glutamine synthetase
Operon gltAB
  - gltA, glutamate synthase (large subunit, NADP-dependent): SigA promoter, site AGAGTTGTTAGATTTTATGACCGGTA at +1:+26, Belitsky BR, et al. (2000): FT; Yoshida K, et al. (2003): AR HM GS
Operon ilvBHC-leuABCD
  - ilvB, acetohydroxy-acid synthase (large subunit): SigA promoter, site CATATACGAACCATATCGTGTTATAAAATCTTCCATGTTTATATAAAATT at -210:-193, Tojo S, et al. (2004): FT
  - ilvH, acetohydroxy-acid synthase (small subunit)
  - ilvC, acetohydroxy-acid isomeroreductase (NADP-dependent)
  - leuA, 2-isopropylmalate synthase
  - leuB, 3-isopropylmalate dehydrogenase
  - leuC, 3-isopropylmalate dehydratase (large subunit)
  - leuD, 3-isopropylmalate dehydratase (small subunit)
Operon ptb-bcd-buk-lpdV-bkdAABB
  - ptb, phosphate BCFA and butyryl coenzyme A transferase: SigL promoter, Debarbouille M, et al. (1999): RG
